# CES4A
Organism: Homo sapiens
Identifier: Q5XG92
Protein name: Carboxylesterase 4A

Regulation collected from pathway and interaction resources:
1. Signalling regulators without a cited paper, each activates CES4A: E2F1, TFDP1, TFDP2 [Wang]
2. AR (Androgen receptor) regulates transcription of CES4A [HTRIdb; PMID 20610535]
3. CEBPB (CCAAT/enhancer-binding protein beta) induces transcription of CES4A [ExTRI, NTNU.Curated; PMID 17433257]
4. FOXP3 (Forkhead box protein P3) regulates transcription of CES4A [HTRIdb; PMID 20554955]

Intercellular roles and location: ecm, intracellular, secreted